Possible Homo sapiens genes, matched automatically to the figure's text: EGFR, MAPK10, MAPK7, MAPK6, ST18

Caption: Effector pathways stimulated by β-ARs. Each panel shows pathways that have been demonstrated experimentally across different cell types. Some effector mechanisms are observed in multiple systems, whereas others are more restricted or opposite between cell types. For example, β3-AR-stimulated activation of p38 MAPK is mediated by a cAMP–PKA pathway in adipocytes, whereas in CHO-K1 cells expressing the β3-AR, increasing levels of cAMP cause inhibition of p38 MAPK phosphorylation (). Note that for the β2-AR, arrestin-mediated Erk1/2 phosphorylation can be dependent on EGFR transactivation (e.g. ), but in many studies the involvement of EGFR has not been investigated. G* denotes activated forms of Gs or Gi/o, and R*, R‡, R# and R′ represent active receptor conformations. In light of recent evidence, G*αsG*βγ is shown as an intact heterotrimer, while G*αi/o and G*βγ are shown as dissociated subunits (). References: 1 ; 2 ; 3 ; ; 4 ; 5 ; 6 ; 7 ; 8 ; 9 ; 10 ; 11 ; 12 ; 13 ; 14 ; 15 ; 16 ; 17 ; 18 ; 19 ; ; 21 ; 22 ; .
Paper: Ligand-directed signalling at β-adrenoceptors. Bronwyn A Evans, et al. Br J Pharmacol. 2010 Mar;159(5):1022-1038. PMC2839261, Figure 1
Pathway figure: Effector pathways stimulated by Beta-ARs
